EC 3.4.22.71: sortase B (BRENDA)

Jonsson, I.M.; Mazmanian, S.K.; Schneewind, O.; Bremell, T.; Tarkowski, A. The role of Staphylococcus aureus sortase A and sortase B in murine arthritis (2003), Microbes Infect., 5, 775-780.
Organisms: Staphylococcus aureus
Natural substrates and products: gram-positive pathogenic bacteria display proteins on their surface that play important roles during infection. In Staphylococcus aureus these surface proteins are anchored to the cell wall by two sortases, sortase A and sortaseB that recognize specific surface protein sorting signals. Sortase B plays a contributing role during the pathogenesis of staphylococcal infections

Zong, Y.; Mazmanian, S.K.; Schneewind, O.; Narayana, S.V.L. The structure of sortase B, a cysteine transpeptidase that tethers surface protein to the Staphylococcus aureus cell wall (2004), Structure, 12, 105-112.
Organisms: Staphylococcus aureus
Natural substrates and products: IsdC + H2O -> ? (the enzyme cleaves the C-terminal sorting signal of IsdC at the NPQTN motif and rethers the polypeptide to the pentaglycine cell wall cross-bridge. During catalysis, the active site cysteine of sortase and the cleaved substrate form an acyl intermediate, which is then resolved by the amino group of pentaglycine cross-bridges)
Crystal structure: hanging-drop vapor diffusion method. Crystal structure of SrtB-DELTA-N30 in complex with two active site inhibitors E64 and MTSET, and with the cell wall substrate analog tripleglycine

Bierne, H.; Garandeau, C.; Pucciarelli, M.G.; Sabet, C.; Newton, S.; Garcia-del Portillo, F.; Cossart, P.; Charbit, A. Sortase B, a new class of sortase in Listeria monocytogenes (2004), J. Bacteriol., 186, 1972-1982.
Organisms: Listeria monocytogenes
Natural substrates and products: anchoring of SvpA to the bacterial cell wall is specifically mediated by SrzB. The enzyme is involved in the attachment of a subset of proteins to the cell wall, most likely by recognizing an NXZTN sorting motif. SrtB-mediated anchoring can be required to anchor surface proteins involved in the adaption of this microorganism to different environmental conditions; SvpA + H2O -> ? (anchoring of SvpA to the bacterial cell wall is specifically mediated by SrzB)

Oh, K.B.; Oh, M.N.; Kim, J.G.; Shin, D.S.; Shin, J. Inhibition of sortase-mediated Staphylococcus aureus adhesion to fibronectin via fibronectin-binding protein by sortase inhibitors (2006), Appl. Microbiol. Biotechnol., 70, 102-106.
Organisms: Staphylococcus aureus
Inhibitors (-): (Z)-3-(2,5-dimethoxyphenyl)-2-(4-methoxyphenyl) acrylonitrile (potential of this inhibitor for the treatment of Staphylococcus aureus infections); berberine chloride (potential of this inhibitor for the treatment of Staphylococcus aureus infections); beta-sitosterol-3-O-glucopyranoside (potential of this inhibitor for the treatment of Staphylococcus aureus infections); psammaplin A1 (potential of this inhibitor for the treatment of Staphylococcus aureus infections)
Application: medicine (potential to be used as inhibitors for the treatment of Staphylococcus aureus infections: (Z)-3-(2,5-dimethoxyphenyl)-2-(4-methoxyphenyl) acrylonitrile, beta-sitosterol-3-O-glucopyranoside, berberine chloride and psammaplin A1)
Names used: SrtB

Kang, S.S.; Kim, J.G.; Lee, T.H.; Oh, K.B. Flavonols inhibit sortases and sortase-mediated Staphylococcus aureus clumping to fibrinogen (2006), Biol. Pharm. Bull., 29, 1751-1755.
Organisms: Staphylococcus aureus
Inhibitors (-): galangin (IC50 for recombinant SrtB(DELTA30): 0.03837 mM, no antibacterial activity against Staphylococcus aureus); galangin-3-methyl ether (IC50 for recombinant SrtB(DELTA30): 0.1136 mM, no antibacterial activity against Staphylococcus aureus); isorhamnetin (IC50 for recombinant SrtB(DELTA30): 0.04335 mM, no antibacterial activity against Staphylococcus aureus); kaempferol (IC50 for recombinant SrtB(DELTA30): 0.02455 mM, no antibacterial activity against Staphylococcus aureus); morin (IC50 for recombinant SrtB(DELTA30): 0.00854 mM, no antibacterial activity against Staphylococcus aureus); myricetin (IC50 for recombinant SrtB(DELTA30): 0.03689 mM, no antibacterial activity against Staphylococcus aureus); quercetin (IC50 for recombinant SrtB(DELTA30): 0.03328 mM, no antibacterial activity against Staphylococcus aureus); quercetin-3,3'-dimethyl ether (IC50 for recombinant SrtB(DELTA30): 0.0603 mM, no antibacterial activity against Staphylococcus aureus)
IC50: 0.00854 mM for morin (IC50 for recombinant SrtB(DELTA30): 0.00854 mM, no antibacterial activity against Staphylococcus aureus); 0.02455 mM for kaempferol (IC50 for recombinant SrtB(DELTA30): 0.02455 mM, no antibacterial activity against Staphylococcus aureus); 0.03328 mM for quercetin (IC50 for recombinant SrtB(DELTA30): 0.03328 mM, no antibacterial activity against Staphylococcus aureus); 0.03689 mM for myricetin (IC50 for recombinant SrtB(DELTA30): 0.03689 mM, no antibacterial activity against Staphylococcus aureus); 0.03837 mM for galangin (IC50 for recombinant SrtB(DELTA30): 0.03837 mM, no antibacterial activity against Staphylococcus aureus); 0.04335 mM for isorhamnetin (IC50 for recombinant SrtB(DELTA30): 0.04335 mM, no antibacterial activity against Staphylococcus aureus); 0.0603 mM for quercetin-3,3'-dimethyl ether (IC50 for recombinant SrtB(DELTA30): 0.0603 mM, no antibacterial activity against Staphylococcus aureus); 0.1136 mM for galangin-3-methyl ether (IC50 for recombinant SrtB(DELTA30): 0.1136 mM, no antibacterial activity against Staphylococcus aureus)
Cloning: SrtADELTA24 is expressed in Escherichia coli

Zink, S.D.; Burns, D.L.; Infect. Immun. 73, 5222-5228 (2005) Importance of srtA and srtB for growth of Bacillus anthracis in macrophages
Organisms: Bacillus anthracis
Substrates and products: sortase B may be critical in the early stage of inhaltation anthrax

Marraffini, L.A.; Schneewind, O. Anchor structure of staphylococcal surface proteins. V. Anchor structure of the sortase B substrate IsdC (2005), J. Biol. Chem., 280, 16263-16271.
Organisms: Staphylococcus aureus
Natural substrates and products: IsdC + H2O -> ? (the enzyme anchors the IsdC precursor with a C-terminal NPQTN motif sorting sognal, to the cell wall envelope. The sorting signal of IsdC is cleaved between threonine and asparagine of the NPQTN motif, and the carboxyl group of the thrteonine is amide-linked to the amino group of pentaglycine cross-bridges)

Newton, S.M.; Klebba, P.E.; Raynaud, C.; Shao, Y.; Jiang, X.; Dubail, I.; Archer, C.; Frehel, C.; Charbit, A. The svpA-srtB locus of Listeria monocytogenes: fur-mediated iron regulation and effect on virulence (2005), Mol. Microbiol., 55, 927-940.
Organisms: Listeria monocytogenes
Natural substrates and products: the svpA-srtB locus is regulated by iron availability, mediated by Fur

Pucciarelli, M.G.; Calvo, E.; Sabet, C.; Bierne, H.; Cossart, P.; Garcia-del Portillo, F. Identification of substrates of the Listeria monocytogenes sortases A and B by a non-gel proteomic analysis (2005), Proteomics, 5, 4808-4817.
Organisms: Listeria monocytogenes
Substrates and products: non-gel proteomics is a powerful technique to rapidly identify sortase substrates and to gain insights on potential sorting motifs. Two surface proteins, Lmo2185 and Lmo2186 are identified only when SrtB is active. The analysis of the peptides identified in these proteins suggests that SrtB of Listeria monocytogenes may recognize two different sorting motifs, NXZTN and NPKXZ
Names used: SrtB

Zhang, R.; Wu, R.; Joachimiak, G.; Mazmanian, S.K.; Missiakas, D.M.; Gornicki, P.; Schneewind, O.; Joachimiak, A. Structures of sortase B from Staphylococcus aureus and Bacillus anthracis reveal catalytic amino acid triad in the active site (2004), Structure, 12, 1147-1156.
Organisms: Bacillus anthracis, Staphylococcus aureus
Crystal structure: 1.6 A resolution. Space group P2(1) with cell dimension of a = 40.47 A, b = 64.6 A, c = 42.96 A, alpha = 105.77°, beta = 105.77°, gamma = 90° [Bacillus anthracis]; 2.0 A resolution. Space group P2(1)2(1)2(1) with cell dimension of a = 71.208 A, b = 104.367 A, c = 58.087 A, alpha = beta = gamma = 90° [Staphylococcus aureus]

Maresso, A.W.; Chapa, T.J.; Schneewind, O. Surface protein IsdC and sortase B are required for heme-iron scavenging of Bacillus anthracis (2006), J. Bacteriol., 188, 8145-8152.
Organisms: Bacillus anthracis
Natural substrates and products: surface protein IsdC and sortase B are required for heme-iron scavenging of Bacillus anthracis
Cloning: expression in Escherichia coli

Maresso, A.W.; Wu, R.; Kern, J.W.; Zhang, R.; Janik, D.; Missiakas, D.M.; Duban, M.; Joachimiak, A.; Schneewind, O. Activation of inhibitors by sortase triggers irreversible modification of the active site (2007), J. Biol. Chem., 282, 23129-23139.
Organisms: Bacillus anthracis
Inhibitors (-): aryl (beta-amino)ethyl ketones inhibit sortase enzymes. Inhibition of sortases occurs through an irreversible, covalent modification of their active site cysteine. Sortases specifically activate this class of molecules via beta-elimination, generating a reactive olefin intermediate that covalently modifies the cysteine thiol
Crystal structure: SrtB in complex with aryl (beta-amino)ethyl ketone inhibitors. Analysis of the three-dimensional structure ofBacillusanthracissortaseBwithandwithoutinhibitorprovidesinsights into the mechanism of inhibition
Names used: SrtB

Bentley, M.L.; Gaweska, H.; Kielec, J.M.; McCafferty, D.G. Engineering the substrate specificity of Staphylococcus aureus sortase A. The beta6/beta7 loop from SrtB confers NPQTN recognition to SrtA (2007), J. Biol. Chem., 282, 6571-6581.
Organisms: Staphylococcus aureus
Variants: marked changes in the specificity profile of SrtA are obtained by replacing the beta6/beta7 loop in SrtA with the corresponding domain from SrtB

Mariscotti, J.F.; Garcia-del Portillo, F.; Pucciarelli, M.G. The Listeria monocytogenes sortase-B recognizes varied amino acids at position 2 of the sorting motif (2009), J. Biol. Chem., 284, 6140-6146.
Organisms: Listeria monocytogenes
Protein: wild-type virulent strain EGD-e (serotype 1/2a)
Substrates and products: Lmo2185 + H2O -> ?; Lmo2186 + H2O -> ? (NPKSS is a sorting motif of Lmo2186. Recognition of NPKSS by SrtB, even when placed in the context of the heterologous sorting signal of Lmo2185. Proline at position 2, and not lysine at position 3, is essential for the recognition of NPKSS by SrtB)
Names used: StrB

Oh, K.B.; Nam, K.W.; Ahn, H.; Shin, J.; Kim, S.; Mar, W. Therapeutic effect of (Z)-3-(2,5-dimethoxyphenyl)-2-(4-methoxyphenyl) acrylonitrile (DMMA) against Staphylococcus aureus infection in a murine model (2010), Biochem. Biophys. Res. Commun., 396, 440-444.
Organisms: Staphylococcus aureus, Staphylococcus aureus Newman
Inhibitors (-): (Z)-3-(2,5-dimethoxyphenyl)-2-(4-methoxyphenyl) acrylonitrile (50% inhibition with 0.0101 mg/ml) [Staphylococcus aureus]
Names used: sortase B [Staphylococcus aureus]

Spirig, T.; Weiner, E.; Clubb, R. Sortase enzymes in Gram-positive bacteria (2011), Mol. Microbiol., 82, 1044-1059.
Organisms: Staphylococcus aureus
Protein: A0A0H3JPP1
Function: physiological function (sortase attaches hemoproteins to the cell wall)
Names used: SrtB

Kang, H.J.; Coulibaly, F.; Proft, T.; Baker, E.N. Crystal structure of Spy0129, a Streptococcus pyogenes class B sortase involved in pilus assembly (2011), PLoS ONE, 6, e15969.
Organisms: Streptococcus pyogenes, Streptococcus pyogenes M1 SF370
Substrates and products: Abz-KDFEVPTGVAM-Dap(Dnp)-NH2 + H2O -> ? [Streptococcus pyogenes, Streptococcus pyogenes M1 SF370]
Metals and ions: Zn2+ (the asymmetric unit contains 19 bound Zn2+ ions) [Streptococcus pyogenes]
Function: physiological function (the class B sortase is involved in pilus assembly) [Streptococcus pyogenes]
Variants: C221S (the single residue mutation does not have noticeable effect on the secondary structure of the enzyme) [Streptococcus pyogenes]
Crystal structure: hanging or sitting drop vapor diffusion method, using 10% (w/v) polyethylene glycol 3350, 0.2 M Zn(OAc)2, 0.1 M NaOAc, pH 6.2 [Streptococcus pyogenes]
Cloning: expressed in Escherichia coli BL21 (DE3) pRP cells [Streptococcus pyogenes]
Purification: Ni-charged HiTrap column chromatography and Superdex 200 gel filtration [Streptococcus pyogenes]
Names used: class B sortase [Streptococcus pyogenes]; Spy0129 [Streptococcus pyogenes]

Jacobitz, A.W.; Wereszczynski, J.; Yi, S.W.; Amer, B.R.; Huang, G.L.; Nguyen, A.V.; Sawaya, M.R.; Jung, M.E.; McCammon, J.A.; Clubb, R.T. Structural and computational studies of the Staphylococcus aureus sortase B-substrate complex reveal a substrate-stabilized oxyanion hole (2014), J. Biol. Chem., 289, 8891-8902.
Organisms: Staphylococcus aureus
Protein: A0A0H2XI76
Function: evolution (the enzyme is a member of the sortase cysteine transpeptidase family. Members of this enzyme superfamily are widely distributed in Gram-positive bacteria that frequently utilize multiple sortases to elaborate their peptidoglycan, and the family members have a conserved active site His-Cys-Arg triad that joins a sorting signal located at the C-terminus of their protein substrate to an amino nucleophile located on the cell surface); analysis of the substrate binding structure of the enzyme using SrtB-NPQT complexes, by computational modeling, molecular dynamics simulations, and targeted amino acid mutagenesis revealing that the backbone amide of Glu224 and the side chain of Arg233 form an oxyanion hole in sortase B that stabilizes high energy tetrahedral catalytic intermediates. A highly conserved threonine residue within the bound sorting signal substrate facilitates construction of the oxyanion hole by stabilizing the position of the active site arginine residue via hydrogen bonding; physiological function (sortase cysteine transpeptidases covalently attach proteins to the bacterial cell wall or assemble fiber-like pili that promote bacterial adhesion)
Variants: C223A (site-directed mutagenesis, inactive mutant); D225A (site-directed mutagenesis, the mutant exhibits nonspecific proteolytic activity); H130A (site-directed mutagenesis, inactive mutant); R233A (site-directed mutagenesis, inactive mutant)
pH optimum: 7 (assay at)
Temperature optimum: 37 °C (assay at)
Crystal structure: sortase B enzyme in a covalent complex with an analogue of its NPQTN sorting signal substrate, hanging drop vapour diffusion method, micing of 0.150 mMSrtB-NPQT in 10 mM Tris-HCl, pH 7.0, 20 mM NaCl, with reservoir solution containing 2.8 M ammonium sulfate, 70 mM sodium citrate, pH 5.0, X-ray diffraction structure determination and analysis at 2.49 A resolution, molecular replacement method
Cloning: recombinant expression of wild-type and mutant enzymes in Escherichia coli strain Rosetta (DE3) pLysS
Purification: recombinant wild-type and mutant enzymes from Escherichia coli strain Rosetta (DE3) pLysS by affinity chromatography
Names used: SrtB

Wang, G.; Gao, Y.; Wang, H.; Wang, J.; Niu, X. Phloretin reduces cell injury and inflammation mediated by Staphylococcus aureus via targeting sortase B and the molecular mechanism (2018), Appl. Microbiol. Biotechnol., 102, 10665-10674 .
Organisms: Staphylococcus aureus
Inhibitors (-): phloretin (compound shows little anti-Staphylococcus aureus activity, but significantly inhibit SrtB activity in vitro. Phloretin reduces human alveolar epithelial cell damage caused by Staphylococcus aureus. Phloretin directly localizes in the active pocket of SrtB and blocks substrate binding)

Tamai, E.; Sekiya, H.; Maki, J.; Nariya, H.; Yoshida, H.; Kamitori, S. X-ray structure of Clostridium perfringens sortase B cysteine transpeptidase (2017), Biochem. Biophys. Res. Commun., 493, 1267-1272 .
Organisms: Clostridium perfringens, Clostridium perfringens 13
Protein: CPE0513 (Q8XN25) [Clostridium perfringens, Clostridium perfringens 13]
Variants: C232S (inactive) [Clostridium perfringens]
Crystal structure: structures of SrtB and its inactive mutant at 2.2 A and 1.8 A, respectively. The position of Cys232 found is preferable for the catalytic reaction to occur. Structural comparison with other class B sortases demonstrates that the catalytic site likely converts between two forms. The movement of Cys232 between the two forms may help His136 deprotonate Cys232 to be activated as a thiolate [Clostridium perfringens]
Names used: CPE0513 [Clostridium perfringens]

Puorger, C.; Di Girolamo, S.; Lipps, G. Elucidation of the recognition sequence of sortase B from Bacillus anthracis by using a newly developed liquid chromatography-mass spectrometry-based method (2017), Biochemistry, 56, 2641-2650 .
Organisms: Bacillus anthracis
Substrates and products: DNPNTGDE + H2O -> ?; IsdC + H2O -> ? (IsdC is a surface protein necessary for heme iron uptake in Bacillus anthracis. SrtB recognizes the NPKTG sequence present)
Metals and ions: Ca2+ (about 2fold stimulation); Mg2+ (about 2fold stimulation)
pH optimum: 8-9
pH range: 5 (no residual activity)
Cloning: expression in Escherichia coli
Application: analysis (method for sequence specificity determination of sortases or other bond-forming enzymes that recognize an amino acid sequence. Using mixtures of recognition peptides of limited complexity, which are reacted with biotinylated substrates, the biotinylated transpeptidation products are isolated with magnetic streptavidin beads and analyzed via liquid chromatography and mass spectrometry)

Yin, J.; Fei, C.; Lo, Y.; Hsiao, Y.; Chang, J.; Nix, J.; Chang, Y.; Yang, L.; Huang, I.; Wang, S. Structural insights into substrate recognition by Clostridium difficile sortase (2016), Front. Cell. Infect. Microbiol., 6, 00160 .
Organisms: Clostridioides difficile, Clostridioides difficile 630
Protein: CD630_27180 (Q183F3) [Clostridioides difficile, Clostridioides difficile 630]
Substrates and products: PPKTG + H2O -> ? [Clostridioides difficile, Clostridioides difficile 630]
Subunits: x * 24000, truncated variant with deletion of 26 residues at the N-terminal transmembrane domain, SDS-PAGE [Clostridioides difficile]
Crystal structure: truncated variant with deletion of 26 residues at the N-terminal transmembrane domain [Clostridioides difficile]
Cloning: expression in Escherichia coli [Clostridioides difficile]
Names used: CD630_27180 [Clostridioides difficile]

Wang, G.; Wang, X.; Sun, L.; Gao, Y.; Niu, X.; Wang, H. Novel Inhibitor discovery of Staphylococcus aureus sortase B and the mechanism confirmation via molecular modeling (2018), Molecules, 23, 977 .
Organisms: Staphylococcus aureus, Staphylococcus aureus ATCC 29213
Substrates and products: Dabcyl-QANPQTNEE-Edans + H2O -> Dabcyl-QANPQT + NEE-Edans [Staphylococcus aureus, Staphylococcus aureus ATCC 29213]
Inhibitors (-): coptisine (coptisine can bind to the active pocket of SrtB, residues Arg115, Asn116, and Ile182 play a vital role in the interaction of SrtB with coptisine. Coptisine can reduce the adhesion of Staphylococcus aureus to human lung epithelial cells) [Staphylococcus aureus]
IC50: for coptisine (IC50 value is 0.0087 mg/ml) [Staphylococcus aureus]
Variants: I182A (the inhibitory effect of coptisine on mutants decreases in the order wild-type > R115A > I182A > N116A) [Staphylococcus aureus]; N116A (the inhibitory effect of coptisine on mutants decreases in the order wild-type > R115A > I182A > N116A) [Staphylococcus aureus]; R115A (the inhibitory effect of coptisine on mutants decreases in the order wild-type > R115A > I182A > N116A) [Staphylococcus aureus]
Cloning: expression in Escherichia coli [Staphylococcus aureus]

Liang, X.; Liu, B.; Zhu, F.; Scannapieco, F.; Haase, E.; Matthews, S.; Wu, H. A distinct sortase SrtB anchors and processes a streptococcal adhesin AbpA with a novel structural property (2016), Sci. Rep., 6, 30966 .
Organisms: Streptococcus parasanguinis, Streptococcus parasanguinis FW213
Protein: I1ZJ31 [Streptococcus parasanguinis, Streptococcus parasanguinis FW213]
Substrates and products: 2 amylase-binding adhesin AbpA -> (amylase-binding adhesin AbpA)2 + H2O [Streptococcus parasanguinis, Streptococcus parasanguinis FW213]; AbpA-LPKTSAVKLE-green fluorescent protein + H2O -> AbpA-LPKT + SAVKLE-green fluorescent protein (C-terminal sequence of AbpA fused to green fluorescent protein) [Streptococcus parasanguinis, Streptococcus parasanguinis FW213]
Function: physiological function (SrtB has dual functions, anchoring AbpA to the cell wall and processing AbpA into a ladder profile. Streptococci adapted to the oral environment rich in salivary amylase display a sortase/adhesion substrate system) [Streptococcus parasanguinis]
Names used: SrtB [Streptococcus parasanguinis]